RALA: pathway-derived functional interactions
Reactome functional interaction network. Organism: Homo sapiens.

- RALA acts on [activation] MAPK10, MAPK11, MAPK14, MAPK8, MAPK9, PLD1, PLD2, SRC.
- RALA acts on [catalysis, same complex, shared input] EXOC1, EXOC2, EXOC3, EXOC4, EXOC5, EXOC6, EXOC7, EXOC8.
- RALA is acted on by [activation, catalysis] RALGDS.
- RALA is acted on by [activation] C2CD5, FLJ00371, MYH9, MYO5A, RAB10, RAB11A, RAB13, RAB14, RAB8A, RAC1, RALGAPA2, RALGAPB, RHOQ.
- RALA is acted on by [catalysis] HRAS, KRAS, NRAS.
- RALA is functionally linked, without direction, to [same complex, same reaction] CALM3.
- RALA is functionally linked, without direction, to [same complex, shared input] MYO1C.
- RALA is functionally linked, without direction, to [same reaction] ARF6.